Source: MetaCyc pathway diagram

Processes:
1. UDP-N-acetyl-α-D-glucosamine <=> UDP-N-acetyl-α-D-mannosamine
   catalysed by: MnaA (inhibited by a tunicamycin); WecB (needs or is activated by UDP-N-acetyl-α-D-glucosamine); MnaA
2. 2 NAD+ + H2O + UDP-N-acetyl-α-D-mannosamine => 3 H+ + UDP-N-acetyl-α-D-mannosaminuronate + 2 NADH
   catalysed by: WecC (needs or is activated by K+, ammonium)

Pathway name: UDP-N-acetyl-α-D-mannosaminouronate biosynthesis

Identifier: PWY-7335
